Target: GJA1
Organism: Homo sapiens
Identifier: P17302
Protein name: Gap junction alpha-1 protein

Regulation collected from pathway and interaction resources:
SRC (Proto-oncogene tyrosine-protein kinase Src) inhibits GJA1 [ACSN, HINT, HPRD, HPRD-phos, PhosphoPoint, PhosphoSite, REACH, RLIMS-P, SIGNOR, SPIKE, Sparser, iPTMnet, phosphoELM; PMID 10679481, 10871288, 15534005, 15782139, 16492141, 9278444, 9592087, 11035005, 11514593, 19901323, 30448479, 15350848, 16916748, 19284610, 21856279, 22342665, 22739962, 23596415, 23718910, 24508467, 24670366, 26706150, 27280719, 28414037, 29587860, 29882937, 30095367, 30323740, 30717267, 32259635, 16189514]
PRKCA (Protein kinase C alpha type) inhibits GJA1 [ACSN, HINT, HPRD, HPRD-phos, PhosphoPoint, PhosphoSite, SIGNOR, iPTMnet, phosphoELM; PMID 10679481, 10871288, 15534005, 16492141, 9278444, 11273731, 17724204, 18665255, 27757582, 31365296, 34698450, 14702389]
CDK1 (Cyclin-dependent kinase 1) inhibits GJA1 [KEGG, NetworKIN, PhosphoSite, REACH, RLIMS-P, Wang, iPTMnet; PMID 17570479, 15605363, 16718370, 17629739, 22737133, 22960107, 23828237, 24815185, 26033246, 22739962, 9472011]
PRKCE (Protein kinase C epsilon type) activates (majority of sources) or inhibits GJA1 [ACSN, HPRD, PhosphoPoint, PhosphoSite, REACH, RLIMS-P, SIGNOR, Sparser, iPTMnet, phosphoELM; PMID 10679481, 10871288, 15534005, 16492141, 9278444, 16474210, 18997087, 20118409, 21763271, 23882217, 32842488]
PRKCG (Protein kinase C gamma type) inhibits GJA1 [ACSN, HPRD, HPRD-phos, NetworKIN, PhosphoPoint, PhosphoSite, REACH, SIGNOR, Sparser, iPTMnet, phosphoELM; PMID 10679481, 10871288, 15534005, 16492141, 9278444, 15459208, 17570479, 17612968]
MAPK1 (Mitogen-activated protein kinase 1) inhibits GJA1 [HPRD, HPRD-phos, KEGG, NetworKIN, PhosphoPoint, PhosphoSite, SIGNOR, Wang, iPTMnet, phosphoELM; PMID 12637502, 19664994, 8631994, 9535905, 9535909, 15605363, 17570479]
MAPK3 (Mitogen-activated protein kinase 3) inhibits GJA1 [HPRD, HPRD-phos, NetworKIN, PhosphoPoint, PhosphoSite, SIGNOR, Wang, iPTMnet, phosphoELM; PMID 12637502, 19664994, 8631994, 9535905, 9535909, 15605363, 17570479]
MAPK7 (Mitogen-activated protein kinase 7) inhibits (majority of sources) or activates GJA1 [CancerCellMap, HPRD, HPRD-phos, KEGG, NetPath, PhosphoPoint, PhosphoSite, RLIMS-P, SIGNOR, SPIKE, Sparser, Wang, iPTMnet, phosphoELM; PMID 12637502, 19664994, 8631994, 9535905, 9535909, 19701097, 16189514]
MAPKAPK2 (MAP kinase-activated protein kinase 2) acts on GJA1 [PhosphoSite; PMID 15958277, 18047584, 18065522, 24399133, 24742583, 26161412, 33255329]
GJA1 (Gap junction alpha-1 protein) acts on GJA1 [Baccin2019, BioGRID, CellChatDB, CellPhoneDB, HINT; PMID 12126230, 11739633, 15094344, 32532966, 36805660, 37535063]
PRKCD (Protein kinase C delta type) acts on GJA1 [ACSN, REACH, iPTMnet; PMID 10679481, 10871288, 15534005, 16492141, 9278444, 20338032]
MAPK12 (Mitogen-activated protein kinase 12) acts on GJA1 [PhosphoSite; PMID 12637502, 15605363, 8631994, 9535905, 9535909]
PRKCB (Protein kinase C beta type) inhibits GJA1 [ACSN, HPRD, HPRD-phos, PhosphoPoint, PhosphoSite, SIGNOR, iPTMnet, phosphoELM; PMID 10679481, 10871288, 15534005, 16492141, 9278444]
FGF2 (Fibroblast growth factor 2) activates GJA1 [REACH, Sparser, Wang; PMID 20338032, 21763271, 23882217, 32842488]
CSNK1D (Casein kinase I isoform delta) activates GJA1 [HPRD, HPRD-phos, KEGG, PhosphoPoint, PhosphoSite, SIGNOR, SPIKE, Wang, iPTMnet, phosphoELM; PMID 12270943, 18578522, 16189514]
GJA3 (Gap junction alpha-3 protein) acts on GJA1 [CellChatDB, CellPhoneDB, HPRD; PMID 15094344, 32532966, 11739633]
TJP1 (Tight junction protein 1) acts on GJA1 [DOMINO, HINT, HPRD, IntAct, KEGG, Lit-BM-17, PDZBase, SPIKE, Wang; PMID 16944923, 9707407, 17145710]
GJC1 (Gap junction gamma-1 protein) acts on GJA1 [CellChatDB, CellPhoneDB; PMID 15094344, 32532966]
PRKACA (cAMP-dependent protein kinase catalytic subunit alpha) acts on GJA1 [PhosphoSite, iPTMnet; PMID 25933380, 29259079]
CSK (Tyrosine-protein kinase CSK) acts on GJA1 [HPRD, PhosphoPoint; PMID 11035005]
PTPN2 (Tyrosine-protein phosphatase non-receptor type 2) activates GJA1 [SIGNOR; PMID 24849651]
Signalling regulators without a cited paper, each acts on GJA1: AKT1 [PhosphoSite, iPTMnet]; CSNK1A1 [PhosphoSite]; MAPK14 [HPRD, PhosphoSite, iPTMnet, phosphoELM]
Signalling regulators without a cited paper, each inhibits GJA1: CCN2, TGFB1 [Wang]; EPHB2, MAPK4 [KEGG]
Signalling regulators without a cited paper, each activates GJA1: CRH, CTNNB1, EDN1, FOS, FOSL2, JUN, JUNB, LEF1 [Wang]; HCK [Cui2007, Wang]
FOSB+JUN complex induces transcription of GJA1 [ExTRI, NTNU.Curated, TRRUST; PMID 10421804, 14519646, 15618352, 16978907, 17895291, 19679555, 22669741, 8606973]
FOSB+JUNB complex induces transcription of GJA1 [ExTRI, NTNU.Curated, TRRUST; PMID 10421804, 14519646, 15618352, 16978907, 17895291, 19679555, 22669741, 8606973]
FOSB+JUND complex induces transcription of GJA1 [ExTRI, NTNU.Curated, TRRUST; PMID 10421804, 14519646, 15618352, 16978907, 17895291, 19679555, 22669741, 8606973]
FOSL1+JUN complex induces transcription of GJA1 [ExTRI, NTNU.Curated, TRRUST; PMID 10421804, 14519646, 15618352, 16978907, 17895291, 19679555, 22669741, 8606973]
FOSL1+JUNB complex induces transcription of GJA1 [ExTRI, NTNU.Curated, TRRUST; PMID 10421804, 14519646, 15618352, 16978907, 17895291, 19679555, 22669741, 8606973]
FOSL1+JUND complex induces transcription of GJA1 [ExTRI, NTNU.Curated, TRRUST; PMID 10421804, 14519646, 15618352, 16978907, 17895291, 19679555, 22669741, 8606973]
FOSL2+JUN complex induces transcription of GJA1 [ExTRI, NTNU.Curated, TRRUST; PMID 10421804, 14519646, 15618352, 16978907, 17895291, 19679555, 22669741, 8606973]
FOSL2+JUNB complex induces transcription of GJA1 [ExTRI, NTNU.Curated, TRRUST; PMID 10421804, 14519646, 15618352, 16978907, 17895291, 19679555, 22669741, 8606973]
FOSL2+JUND complex induces transcription of GJA1 [ExTRI, NTNU.Curated, TRRUST; PMID 10421804, 14519646, 15618352, 16978907, 17895291, 19679555, 22669741, 8606973]
FOS+JUN complex induces transcription of GJA1 [ExTRI, NTNU.Curated, TRRUST; PMID 10421804, 14519646, 15618352, 16978907, 17895291, 19679555, 22669741, 8606973]
FOS+JUNB complex induces transcription of GJA1 [ExTRI, NTNU.Curated, TRRUST; PMID 10421804, 14519646, 15618352, 16978907, 17895291, 19679555, 22669741, 8606973]
FOS+JUND complex induces transcription of GJA1 [ExTRI, NTNU.Curated, TRRUST; PMID 10421804, 14519646, 15618352, 16978907, 17895291, 19679555, 22669741, 8606973]
JUN complex induces transcription of GJA1 [ExTRI, NTNU.Curated, TRRUST; PMID 10421804, 14519646, 15618352, 16978907, 17895291, 19679555, 22669741, 8606973]
JUNB complex induces transcription of GJA1 [ExTRI, NTNU.Curated, TRRUST; PMID 10421804, 14519646, 15618352, 16978907, 17895291, 19679555, 22669741, 8606973]
JUNB+JUND complex induces transcription of GJA1 [ExTRI, NTNU.Curated, TRRUST; PMID 10421804, 14519646, 15618352, 16978907, 17895291, 19679555, 22669741, 8606973]
JUND complex induces transcription of GJA1 [ExTRI, NTNU.Curated, TRRUST; PMID 10421804, 14519646, 15618352, 16978907, 17895291, 19679555, 22669741, 8606973]
JUN+JUNB complex induces transcription of GJA1 [ExTRI, NTNU.Curated, TRRUST; PMID 10421804, 14519646, 15618352, 16978907, 17895291, 19679555, 22669741, 8606973]
JUN+JUND complex induces transcription of GJA1 [ExTRI, NTNU.Curated, TRRUST; PMID 10421804, 14519646, 15618352, 16978907, 17895291, 19679555, 22669741, 8606973]
SP1 (Transcription factor Sp1) induces transcription of GJA1 [ExTRI, NTNU.Curated, RegNetwork, TRED, TRRUST, DoRothEA confidence A; PMID 10421804, 11255234, 16652385, 18513187, 19339281, 19679555, 22549838]
JUN (Transcription factor Jun) induces transcription of GJA1 [ExTRI, RegNetwork, TRED, TRRUST, DoRothEA confidence A; PMID 10421804, 12064606, 15618352, 16978907, 8606973]
TBX2 (T-box transcription factor TBX2) represses transcription of GJA1 [ExTRI, NTNU.Curated; PMID 12733958, 14595187, 15042700, 15354864, 18285513]
PGR (Progesterone receptor) represses transcription of GJA1 [ExTRI, NTNU.Curated; PMID 19423654, 22669741]
AR (Androgen receptor) regulates transcription of GJA1 [HTRIdb; PMID 20610535]
CTNNB1 (Catenin beta-1) induces transcription of GJA1 [TFactS; PMID 11943708]
DLX5 (Homeobox protein DLX-5) induces transcription of GJA1 [ExTRI, NTNU.Curated; PMID 23376077]
E2F4 (Transcription factor E2F4) regulates transcription of GJA1 [HTRIdb; PMID 17531812]
FOSL2 (Fos-related antigen 2) induces transcription of GJA1 [NTNU.Curated; PMID 15618352]
IRX3 (Iroquois-class homeodomain protein IRX-3) represses transcription of GJA1 [ExTRI, GOA, NTNU.Curated, SIGNOR; PMID 21825130]
NANOG (Homeobox protein NANOG) induces transcription of GJA1 [ExTRI, NTNU.Curated; PMID 16846370]
NR1D1 (Nuclear receptor subfamily 1 group D member 1) induces transcription of GJA1 [ExTRI, NTNU.Curated; PMID 22549838]
POU5F1 (POU domain, class 5, transcription factor 1) induces transcription of GJA1 [ExTRI, NTNU.Curated; PMID 16846370]
RUNX2 (Runt-related transcription factor 2) induces transcription of GJA1 [ExTRI, NTNU.Curated; PMID 23376077]
SP7 (Transcription factor Sp7) induces transcription of GJA1 [ExTRI, NTNU.Curated; PMID 23376077]
ZEB1 (Zinc finger E-box-binding homeobox 1) represses transcription of GJA1 [GEREDB, NTNU.Curated; PMID 21079000]
ZEB2 (Zinc finger E-box-binding homeobox 2) represses transcription of GJA1 [ExTRI, GEREDB, NTNU.Curated; PMID 21079000]
hsa-miR-1-3p targets the mRNA of GJA1 [miRTarBase, miRecords; PMID 17401374, 23352489, 23922949, 28112313, 18155131]
hsa-miR-206 targets the mRNA of GJA1 [miRTarBase, miRecords; PMID 17062625, 28342807, 35279164, 18155131]
hsa-miR-130a targets the mRNA of GJA1 [miRTarBase; PMID 24819345]
hsa-miR-20;hsa-miR-20a targets the mRNA of GJA1 [miRTarBase; PMID 22785209]
hsa-miR-218 targets the mRNA of GJA1 [miRTarBase; PMID 21385904]
hsa-miR-221 targets the mRNA of GJA1 [miRTarBase; PMID 22294051]
hsa-miR-222-3p targets the mRNA of GJA1 [miRTarBase; PMID 22294051]
hsa-miR-23b-3p targets the mRNA of GJA1 [miRTarBase; PMID 26283635]
hsa-miR-29b-1-5p targets the mRNA of GJA1 [miRTarBase; PMID 38934067]
hsa-miR-613 targets the mRNA of GJA1 [miRTarBase; PMID 32943930]
Small molecules without a cited paper, each acts on GJA1: 5460769 [CancerDrugsDB]
Dephosphorylation at Tyr247 by PTPN2 [SIGNOR; PMID 24849651]
Phosphorylation at Tyr247 by SRC [HPRD, KEA, PhosphoSite, REACH, RLIMS-P, SIGNOR, Sparser, phosphoELM; PMID 11514593, 19901323, 16916748, 21856279, 22342665, 23596415, 24508467, 26706150, 27280719, 28414037, 29587860, 29882937, 30323740]; PTPN2 [SIGNOR; PMID 24849651]
Phosphorylation at Ser255 by MAPK7 [HPRD, KEA, PhosphoSite, RLIMS-P, SIGNOR, Sparser, phosphoELM; PMID 12637502, 19664994, 8631994, 9535909, 19701097]; MAPK3 [HPRD, KEA, PhosphoSite, SIGNOR, phosphoELM; PMID 12637502, 19664994, 8631994, 9535909, 15605363]; MAPK1 [HPRD, KEA, PhosphoSite, SIGNOR, phosphoELM; PMID 12637502, 19664994, 8631994, 9535909, 15605363]; MAPK12 [KEA; PMID 12637502, 15605363, 8631994, 9535909]; CDK1 [PhosphoSite, REACH, RLIMS-P; PMID 22739962, 9472011]; MAPKAPK2 [PhosphoSite]
Phosphorylation at Ser262 by PRKCA [SIGNOR; PMID 14702389]; CDK1 [PhosphoSite]
Dephosphorylation at Tyr265 by PTPN2 [SIGNOR; PMID 24849651]
Phosphorylation at Tyr265 by SRC [HPRD, KEA, PhosphoSite, REACH, RLIMS-P, SIGNOR, Sparser; PMID 11514593, 16916748, 19284610, 21856279, 22342665, 22739962, 23718910, 24508467, 24670366, 28414037, 29587860, 29882937, 30095367, 30323740, 30717267, 32259635]; PTPN2 [SIGNOR; PMID 24849651]
Phosphorylation at Ser279 by MAPK3 [HPRD, KEA, PhosphoSite, SIGNOR, phosphoELM; PMID 12637502, 8631994, 9535905, 15605363, 9535909]; MAPK7 [KEA; PMID 12637502, 8631994, 9535909]; MAPK1 [KEA, SIGNOR; PMID 12637502, 8631994, 9535909]; MAPKAPK2 [PhosphoSite]; MAPK14 [HPRD, PhosphoSite, phosphoELM]
Phosphorylation at Ser282 by MAPK3 [HPRD, KEA, PhosphoSite, SIGNOR, phosphoELM; PMID 8631994, 9535905, 12637502, 15605363, 9535909]; MAPK1 [HPRD, KEA, PhosphoSite, SIGNOR, phosphoELM; PMID 12637502, 8631994, 9535905, 15605363, 9535909]; MAPK7 [HPRD, KEA, PhosphoSite, phosphoELM; PMID 12637502, 8631994, 9535905, 9535909]; MAPK12 [KEA; PMID 12637502, 15605363, 8631994, 9535905]; MAPKAPK2 [PhosphoSite]; MAPK14 [HPRD, PhosphoSite, phosphoELM]
Phosphorylation at Tyr313 by SRC [PhosphoSite, REACH; PMID 30448479]
Phosphorylation at Ser325 by CSNK1D [HPRD, KEA, PhosphoSite, SIGNOR; PMID 12270943]; CSNK1A1 [PhosphoSite]
Phosphorylation at Ser328 by CSNK1D [HPRD, KEA, PhosphoSite, SIGNOR; PMID 12270943]; CSNK1A1 [PhosphoSite]
Phosphorylation at Ser330 by CSNK1D [HPRD, KEA, PhosphoSite, SIGNOR; PMID 12270943, 18578522]; CSNK1A1 [PhosphoSite]
Phosphorylation at Ser364 by PRKACA [PhosphoSite]
Phosphorylation at Ser365 by PRKCE [SIGNOR; PMID 16474210]; PRKACA [PhosphoSite]
Phosphorylation at Ser368 by PRKCE [HPRD, KEA, PhosphoSite, REACH, RLIMS-P, SIGNOR, Sparser, phosphoELM; PMID 10871288, 15534005, 18997087, 20118409, 32842488]; PRKCG [HPRD, KEA, PhosphoSite, REACH, SIGNOR, Sparser, phosphoELM; PMID 10871288, 15459208, 15534005, 17612968]; PRKCA [HPRD, KEA, PhosphoSite, SIGNOR, phosphoELM; PMID 10871288, 15534005]; PRKCB [HPRD, KEA, PhosphoSite, SIGNOR, phosphoELM; PMID 10871288, 15534005]
Phosphorylation at Ser369 by PRKCE [SIGNOR; PMID 16474210]; PRKACA [PhosphoSite]
Phosphorylation at Ser372 by PRKCA [PhosphoSite]
Phosphorylation at Ser373 by PRKCE [SIGNOR; PMID 16474210]; PRKACA [PhosphoSite]; AKT1 [PhosphoSite]
Binding partners, no direction known: CAV1 [HPRD, SPIKE; PMID 11980479, 16189514]; CREB3 [HINT, IntAct; PMID 25910212, 31515488]; S100A1 [HPRD, SPIKE; PMID 12804600, 16189514]; TUBA1B [KEGG, Wang]; TUBB3 [KEGG, Wang]; TUBB4A [KEGG, Wang]

Intercellular roles and location: cell surface, cell surface ligand, extracellular, gap junction, intracellular, plasma membrane, tight junction, transmembrane
NetPath pathways: Epidermal growth factor receptor (EGFR); Follicle-stimulating hormone (FSH)